Compound: Isoastragaloside II
KEGG compound C17794

## Properties
  Formula: C43H70O15
  Exact mass: 826.4715
  Mol weight: 827.01

## Classification
  Phytochemical compounds > Terpenoids > Triterpenoids (C30) > Protostanes

## Cross-references
  PubChem: 163311819
  ChEBI: 190284
